A lipid-related gene of Arabidopsis thaliana (LIPID MAPS Proteome Database).

Similarity: Contains 1 ENTH (epsin N-terminal homology) domain. {ECO:0000255 PROSITE-ProRule:PRU00243}.
Subcellular Location: Membrane, clathrin-coated pit {ECO:0000250}. Golgi apparatus {ECO:0000250}. Cytoplasmic vesicle, clathrin- coated vesicle {ECO:0000250}. Note=Colocalized with clathrin in the Golgi area. {ECO:0000250}.
GO function: 1-phosphatidylinositol binding (IEA)
GO process: clathrin coat assembly (IEA); endocytosis (IEA)
GO component: clathrin coat (IEA); coated pit (IEA); cytoplasmic vesicle (IEA); Golgi apparatus (IEA)
Domains: AP180 N-terminal homology (ANTH) domain; ENTH_VHS; Epsin-like_N; Phosphoinositide-binding clathrin adaptor, domain 2

This is AT1G33340, ENTH/ANTH/VHS superfamily protein (Arabidopsis thaliana).